Organism: Homo sapiens

Receptors in cell-cell communication lists:
- CHRM1 (Muscarinic acetylcholine receptor M1): listed by MetaLinksDB; metabolite binding; score 977; metabolite inhibition; metabolite activation
- CHRM2 (Muscarinic acetylcholine receptor M2): listed by MetaLinksDB; metabolite binding; score 957; metabolite activation
- CHRM3 (Muscarinic acetylcholine receptor M3): listed by MetaLinksDB; metabolite binding; score 962; metabolite activation
- CHRM4 (Muscarinic acetylcholine receptor M4): listed by MetaLinksDB; metabolite binding; score 953; metabolite activation
- CHRM5 (Muscarinic acetylcholine receptor M5): listed by MetaLinksDB; metabolite binding; score 956; metabolite activation
- HRH1 (Histamine H1 receptor): listed by MetaLinksDB; metabolite binding; score 482

Ligand: Arecoline